# HCN3
Organism: Homo sapiens
Identifier: Q9P1Z3
Protein name: Potassium/sodium hyperpolarization-activated cyclic nucleotide-gated channel 3

Regulation collected from pathway and interaction resources:
E2F4 (Transcription factor E2F4) regulates transcription of HCN3 [ENCODE-proximal, HTRIdb; PMID 17531812]

Intercellular roles and location: ion channel, peripheral, plasma membrane, receptor, transmembrane, transmembrane predicted, transporter